Regulon: NarP regulon
Species: Vibrio angustum S14
Database: RegPrecise 3
Biological process: Nitrate and nitrite respiration
Effector: Nitrite; Nitrate
Regulator family: LuxR
Regulator locus tag: VAS14_16836
Regulog: NarP - Vibrionales
Regulator type: Transcription factor
Regulation mode: activator (repressor)
Size: 10 genes in 3 operons
Method: comparative genomics reconstruction; positions are relative to the first gene's start codon

Regulated operons:
- narQ-narP. Site: TACCCCATAAGGGGTA at -194 (score 5.3). Genes: narQ (VAS14_16841): Nitrate/nitrite sensor protein NarQ (EC 2.7.3.-); narP (VAS14_16836): Nitrate/nitrite response regulator protein NarP, LuxR family.
- torE-torC-torA. Site: TAACTCTCAAGTATTA at -111 (score 4). Genes: torE (VAS14_04593): Trimethylamine N-oxide reductase, component TorE; torC (VAS14_04598): Trimethylamine N-oxide reductase, component TorC; torA (VAS14_04603): Trimethylamine N-oxide reductase, component TorA.
- napF-napD-napA-napB-napC. Site: TACCCCTTATGGGGTA at -144 (score 5.1). Genes: napF (VAS14_16846): Periplasmic nitrate reductase, ferredoxin-type protein NapF; napD (VAS14_16851): Periplasmic nitrate reductase component NapD; napA (VAS14_16856): Periplasmic nitrate reductase precursor (EC 1.7.99.4); napB (VAS14_16861): Nitrate reductase cytochrome c550-type subunit; napC (VAS14_16866): Cytochrome c-type protein NapC.
